MNXR181222: alcohol dehydrogenase [NAD(P)+]

Reaction: H(+) (MNXM1) + NADPH (MNXM738702) + Phellandral (MNXM74856) = NADP(+) (MNXM5) + (S)-alpha-terpineol (MNXM734480)
Mass and charge balanced.
EC numbers: 1.1.1.71 (alcohol dehydrogenase [NAD(P)(+)])

The same reaction in each source database:
- ModelSEED rxn35886 (alcohol dehydrogenase [NAD(P)+]; ALCOHOL-DEHYDROGENASE-NADP+-RXN.c.metaexp.CPD-12467_CPD-4887_NADP_NADPH; alcohol dehydrogenase [NAD(P)]; alcohol:NAD(P)+ oxidoreductase; aldehyde reductase (NADPH/NADH); retinal reductase): NADP + (L)-alpha-Terpineol = NADPH + H+ + 4-isopropylcyclohexenecarbaldehyde
